Pathway: tricarboxylic acid cycle
Organism: Mycobacterium sp. (strain KMS)

Class: Carbohydrate metabolism

Sub-pathway: oxaloacetate from (S)-malate (quinone route)
Step 1 of 1: Probable malate:quinone oxidoreductase, gene mqo (Mkms_2115), UniProt A1UEQ5, EC 1.1.5.4
  (S)-malate + a quinone = a quinol + oxaloacetate [RHEA:46012]
  Cofactors: FAD
  Evidence for the pathway: by sequence model

Sub-pathway: succinate from 2-oxoglutarate (transferase route)
Step 1 of 2: Multifunctional 2-oxoglutarate metabolism enzyme, gene kgd (Mkms_4047), UniProt A1UK81, EC 2.2.1.5, 4.1.1.71, 1.2.4.2, 2.3.1.61
  glyoxylate + 2-oxoglutarate + H(+) = 2-hydroxy-3-oxoadipate + CO2 [RHEA:14341]
  2-oxoglutarate + H(+) = succinate semialdehyde + CO2 [RHEA:10524]
  N(6)-[(R)-lipoyl]-L-lysyl-[protein] + 2-oxoglutarate + H(+) = N(6)-[(R)-S(8)-succinyldihydrolipoyl]-L-lysyl-[protein] + CO2 [RHEA:12188]
  N(6)-[(R)-dihydrolipoyl]-L-lysyl-[protein] + succinyl-CoA = N(6)-[(R)-S(8)-succinyldihydrolipoyl]-L-lysyl-[protein] + CoA [RHEA:15213]
  Cofactors: Mg(2+), thiamine diphosphate
  Regulation: Alpha-ketoglutarate dehydrogenase and decarboxylase activities are inhibited by unphosphorylated GarA, and allosterically activated by acetyl-CoA, the main substrate of the TCA cycle.
  Function: Shows three enzymatic activities that share a first common step, the attack of thiamine-PP on 2-oxoglutarate (alpha-ketoglutarate, KG), leading to the formation of an enamine-thiamine-PP intermediate upon decarboxylation. Thus, displays KGD activity, catalyzing the decarboxylation from five-carbon 2-oxoglutarate to four-carbon succinate semialdehyde (SSA). Also catalyzes C-C bond formation between the activated aldehyde formed after decarboxylation of alpha-ketoglutarate and the carbonyl of glyoxylate (GLX), to yield 2-hydroxy-3-oxoadipate (HOA), which spontaneously decarboxylates to form 5-hydroxylevulinate (HLA). And is also a component of the 2-oxoglutarate dehydrogenase (ODH) complex, that catalyzes the overall conversion of 2-oxoglutarate to succinyl-CoA and CO(2). The KG decarboxylase and KG dehydrogenase reactions provide two alternative, tightly regulated, pathways connecting the oxidative and reductive branches of the TCA cycle (By similarity).

Sub-pathway: succinyl-CoA from 2-oxoglutarate (dehydrogenase route)
Step 1 of 1: Multifunctional 2-oxoglutarate metabolism enzyme, gene kgd (Mkms_4047), UniProt A1UK81, EC 2.2.1.5, 4.1.1.71, 1.2.4.2, 2.3.1.61
  glyoxylate + 2-oxoglutarate + H(+) = 2-hydroxy-3-oxoadipate + CO2 [RHEA:14341]
  2-oxoglutarate + H(+) = succinate semialdehyde + CO2 [RHEA:10524]
  N(6)-[(R)-lipoyl]-L-lysyl-[protein] + 2-oxoglutarate + H(+) = N(6)-[(R)-S(8)-succinyldihydrolipoyl]-L-lysyl-[protein] + CO2 [RHEA:12188]
  N(6)-[(R)-dihydrolipoyl]-L-lysyl-[protein] + succinyl-CoA = N(6)-[(R)-S(8)-succinyldihydrolipoyl]-L-lysyl-[protein] + CoA [RHEA:15213]
  Cofactors: Mg(2+), thiamine diphosphate
  Regulation: Alpha-ketoglutarate dehydrogenase and decarboxylase activities are inhibited by unphosphorylated GarA, and allosterically activated by acetyl-CoA, the main substrate of the TCA cycle.

Sub-pathway: succinate from succinyl-CoA (ligase route)
Step 1 of 1: Succinate--CoA ligase [ADP-forming] subunit beta, gene sucC (Mkms_4413), UniProt A1UL96, EC 6.2.1.5
  succinyl-CoA + ADP + phosphate => succinate + ATP + CoA [RHEA:17661]
  succinyl-CoA + GDP + phosphate => GTP + succinate + CoA [RHEA:22120]
  Cofactors: Mg(2+)
  Evidence for the pathway: by sequence model
